Caption: Integration of the Metabolic Pathways Affected by a Decreased Carbon Flux into the Phenylpropanoid Pathway, as Evidenced by Molecular Alterations in pal Mutants.Results of the transcriptome analyses (RT-PCR, cDNA-AFLP, and microarray) and the biochemical analyses (extractable phenolics, amino acids, and lignin) are incorporated. A dashed line indicates transport into another compartment; right and left harpoons mark a reversible enzyme reaction and arrows an irreversible enzyme reaction, respectively; question mark denotes a not fully established path. Arrows pointed up or down indicate the upregulation or downregulation of the gene or metabolite, respectively. The following color code is used: red, transcripts and metabolites linked with the pal1 but not the pal2 mutation; green, transcripts and metabolites linked with the pal2 but not the pal1 mutation; orange, transcripts and metabolites linked with the pal1 and pal2 mutations; orange with asterisk, transcripts and metabolites occurring only in the pal1 pal2 double mutant. Abbreviations are listed per pathway. Carbohydrate metabolism: 1,3-BisPGA, 1,3-bisphosphoglycerate; BXL, β-xylosidase; CESA, cellulose synthase; DHAP, dihydroxyacetone phosphate; Ery4P, erythrose 4-phosphate; F1,6-BisP, fructose 1,6-bisphosphate; F6P, fructose 6-phosphate; G1P, glucose 1-phosphate; G6P, glucose 6-phosphate; GAP, glyceraldehyde 3-phosphate; INV, invertase; PEP, phospho-enol-pyruvate; 2-PGA, 2-phosphoglycerate; 3-PGA, 3-phosphoglycerate; 3-PGAkin, 3-phosphoglycerate kinase; R1,5-BisP, ribulose 1,5-bisphosphate; RubAct, Rubisco activase; StP, starch phosphorylase; StS, starch synthase; TK, transketolase; TPI, triose-phosphate isomerase; TPS, trehalose 6-phosphate synthase. Jasmonate biosynthesis: AOS, allene oxide synthase; 3FAD, ω-3 fatty acid desaturase; JA, jasmonate. Methionine metabolism: CysS, cystathionine β-lyase (Cys synthase); MetS, Met synthase. Shikimate pathway: DAHP, 3-deoxy-d-arabino-heptulosonate 7-phosphate; Ery4P, erythrose 4-phosphate; 4-HBA, para-hydroxybenzoate; 4-HBald, para-hydroxybenzaldehyde; PEP, phospho-enol-pyruvate; UbiRed, NADH-ubiquinone oxidoreductase. Recycling of NH4+1: ASN3, Asn synthase 3. Phenylpropanoid pathway: ATR3, NADPH-ferrihemoprotein reductase 3; CCoAOMT, caffeoyl-CoA 3-O-methyltransferase; 4-HBA, para-hydroxybenzoate. Monolignol biosynthesis: G lignin, guaiacyl lignin monomers; S lignin, syringyl lignin monomers. Flavonoid biosynthesis: CHS, chalcone synthase.
Paper: Molecular Phenotyping of the pal1 and pal2 Mutants of Arabidopsis thaliana Reveals Far-Reaching Consequences on Phenylpropanoid, Amino Acid, and Carbohydrate Metabolism. Antje Rohde, et al. Plant Cell. 2004 Oct;16(10):2749-2771. PMC520969, F7
Pathway figure: Molecular Phenotyping of the pal1 and pal2 Mutants of Arabidopsis thaliana Reveals Far-Reaching Consequences on Phenylpropanoid, Amino Acid, and Carbohydrate Metabolism
